Benzoate degradation in Escherichia coli O83:H1 str. NRG 857C
Subsystem of iNRG857_1313, a genome-scale metabolic model of Escherichia coli O83:H1 str. NRG 857C. It holds 1 reaction and 1 gene.

1. 3-oxoadipyl-CoA thiolase, EC 2.3.1.16, 2.3.1.174
   CoA + 3-Oxoadipyl-CoA => Acetyl-CoA + Succinyl-CoA  (cytosol)
   Genes: NRG857_14050
   Rhea 19482, 19483; KEGG R00829; MetaNetX MNXR94967